FH (Homo sapiens): relations recorded in Recon X
These relations were computed from reaction records, so a cited paper may support only one of the underlying steps.

FH catalyses a step that follows the step catalysed by ABCD1 [PMID 14598172]; ADSL [PMID 409634, 1302001, 2004782, 16973378, 22812634]; ASL [PMID 409634, 3463959, 6784763, 11747432, 12408190]; FAH [PMID 409634, 1998338, 2195095]; FASN [PMID 4424886, 4441366, 5099217, 8329439, 10585886, 14598172 and 5 more]; MDH1 [PMID 9933076, 15565635]; MDH1B [PMID 9933076, 15565635]; MDH2 [PMID 9933076, 15565635, 16774737, 17111171, 17111172]; SDHA [PMID 6945861, 8200987, 8682198, 14249115, 14946179, 15652751 and 15 more]; SDHB [PMID 6945861, 8200987, 8682198, 14249115, 14946179, 15652751 and 15 more]; SDHC [PMID 6945861, 8200987, 8682198, 14249115, 14946179, 15652751 and 15 more]; SDHD [PMID 6945861, 8200987, 8682198, 14249115, 14946179, 15652751 and 15 more]; SLC25A10 [PMID 3587497, 4441366, 14598172, 16774737, 17111171, 17111172]; SLC25A11 [PMID 14598172, 16774737, 17111171, 17111172].
FH catalyses a step that precedes the step catalysed by ABCD1 [PMID 14598172, 16774737, 17111171, 17111172]; ASL [PMID 3463959, 11747432, 12408190]; FASN [PMID 4424886, 4441366, 5099217, 8329439, 10585886, 14598172 and 5 more]; MDH1 [PMID 409634, 6625603, 9933076, 15565635]; MDH1B [PMID 9933076, 15565635]; MDH2 [PMID 409634, 8200987, 9792106, 9933076, 15565635, 16740313 and 10 more]; ME1 [PMID 409634, 1993674, 16774737, 17111171, 17111172]; ME2 [PMID 409634, 1993674, 7757881, 8200987, 12121650, 12962632 and 10 more]; ME3 [PMID 409634, 1993674, 7818469, 8200987, 14596586, 16774737 and 9 more]; SDHA [PMID 6945861, 16774737, 17111171, 17111172]; SDHB [PMID 6945861, 16774737, 17111171, 17111172]; SDHC [PMID 6945861, 16774737, 17111171, 17111172]; SDHD [PMID 6945861, 16774737, 17111171, 17111172]; SLC25A10 [PMID 3587497, 4441366, 8200987, 10585886, 14598172, 16774737 and 6 more]; SLC25A11 [PMID 14598172, 16774737, 17111171, 17111172].
FH controls consumption of (S)-malate(2-) [PMID 16774737, 17111171, 17111172]; fumarate(2-) [PMID 409634, 8200987, 16774737, 17111171, 17111172, 30761759 and 2 more].
FH controls production of (S)-malate(2-) [PMID 409634, 8200987, 16774737, 17111171, 17111172, 30761759 and 2 more]; fumarate(2-) [PMID 16774737, 17111171, 17111172].